Zwilch (MGI:MGI:1915264)
Organism: Mus musculus
Type: Gene Ontology causal activity model

Annotated activities:
- Zwilch has no recorded molecular function [GO_REF:0000015]
Other statements:
- Zwilch (located in kinetochore) [GO_REF:0000008]